DCW1 (SGD:S000001529)
GO-CAM causal activity model. Organism: Saccharomyces cerevisiae S288C.

Annotated activities:
- DCW1 has no recorded molecular function [no data found: GO_REF:0000015]
- DCW1 acts in budding cell bud growth [genetic interaction: PMID 15470258]
- DCW1 acts in fungal-type cell wall biogenesis [direct assay: PMID 12421307]
Other statements:
- DCW1 (located in cellular bud) [high throughput direct assay: PMID 14562095]
- DCW1 (located in endoplasmic reticulum) [high throughput direct assay: PMID 14562095]
- DCW1 (located in plasma membrane) [direct assay: PMID 12421307]